Curated chemical-gene interactions, Comparative Toxicogenomics Database
Organism: Mus musculus

Interactions in context:
- the compound inhibits the reaction [Serotonin results in decreased phosphorylation of PPP1R1B protein] (PMID 11880652)
- the compound inhibits the reaction [Serotonin results in increased phosphorylation of PPP1R1B protein] (PMID 11880652)

Compound: 2-methoxy-4-amino-5-chlorobenzoic acid 2-(diethylamino)ethyl ester (MeSH C072790)
